EC 3.1.6.2: steryl-sulfatase (BRENDA) (part 1 of 5)
Reaction: 3beta-hydroxyandrost-5-en-17-one 3-sulfate + H2O = 3beta-hydroxyandrost-5-en-17-one + sulfate
Class: Hydrolases > Acting on ester bonds > Sulfuric-ester hydrolases
Synonyms: 3-beta-hydroxysteroid sulfate sulfatase, arylsufatase, arylsulfatase C, ASC, cholesterol sulfate sulfohydrolase, CHS-ase, dehydroepiandrosterone sulfatase, dehydroepiandrosterone sulfate sulfatase, DHEAS, E1-STS, ES, estrone sulfatase, More, neurosteroid sulfatase, NSS, oestrone sulfatase, phenolic steroid sulfatase, pregnenolone sulfatase, steroid 3-sulfatase, steroid sulfatase, steroid sulfate sulfohydrolase, steroid sulphatase, sterol sulfatase, sterolsulfate sulfohydrolase, Steryl-sulfate sulfohydrolase, STS, sulfatase, sterol
KEGG pathways: Steroid hormone biosynthesis

Roy, A.B. Sulfatases from Helix pomatia (1987), Methods Enzymol., 143, 361-366.
Organisms: Helix pomatia
Protein: snail
Natural substrates and products: steroid sulfates + H2O -> steroid + sulfate (also acts on some related steryl sulfates, phenol sulfates, steroid arylsulfates and steroid alkyl sulfates catalyzed at the same site)
Substrates and products: cortisone 21-sulfate + H2O -> cortisone + sulfate; dehydroepiandrosterone 3-sulfate + H2O -> dehydroepiandrosterone + sulfate; p-nitrophenyl-sulfate + H2O -> p-nitrophenol + sulfate
pH optimum: 4.6 (assay at)

Daniel, W.L. Arylsulfatase C and the streroid sulfatases (1985), Isozymes Curr. Top. Biol. Med. Res., 12, 189-228.
Organisms: Aspergillus nidulans, Bos taurus, Chlamydomonas reinhardtii, Homo sapiens, Mus musculus, Pseudomonas aeruginosa, Rattus norvegicus
Natural substrates and products: steroid sulfates + H2O -> steroid + sulfate (also acts on some related steryl sulfates, phenol sulfates, steroid arylsulfates and steroid alkyl sulfates catalyzed at the same site) [Chlamydomonas reinhardtii, Mus musculus, Homo sapiens, Rattus norvegicus, Bos taurus, Aspergillus nidulans, Pseudomonas aeruginosa]
Substrates and products: 3beta-hydroxyandrost-5-en-17-one 3-sulfate + H2O -> 3beta-hydroxyandrost-5-en-17-one + sulfate [Chlamydomonas reinhardtii, Mus musculus, Homo sapiens, Rattus norvegicus, Aspergillus nidulans, Pseudomonas aeruginosa]; methylumbelliferyl sulfate + H2O -> methylumbelliferone + sulfate [Mus musculus]; p-nitrophenyl-sulfate + H2O -> p-nitrophenol + sulfate [Bos taurus]; p-nitrophenyl-sulfate + H2O -> p-nitrophenol + sulfate (arylsulfatase activity, EC 3.1.6.1, and various steroid sulfatase activities (EC 3.1.6.1) are functions of the same protein) [Chlamydomonas reinhardtii, Mus musculus, Homo sapiens, Rattus norvegicus, Aspergillus nidulans, Pseudomonas aeruginosa]
Inhibitors (-): CN- [Aspergillus nidulans, Chlamydomonas reinhardtii, Homo sapiens, Mus musculus, Pseudomonas aeruginosa, Rattus norvegicus]; Na-tetraborate [Mus musculus, Rattus norvegicus]; Na2B4O7 [Aspergillus nidulans, Chlamydomonas reinhardtii, Homo sapiens, Mus musculus, Pseudomonas aeruginosa, Rattus norvegicus]; p-Nitrophenyl sulfate [Aspergillus nidulans, Bos taurus, Chlamydomonas reinhardtii, Homo sapiens, Mus musculus, Pseudomonas aeruginosa, Rattus norvegicus]
KM: 0.007 mM for p-Nitrophenyl sulfate [Chlamydomonas reinhardtii]; 0.45 mM for methylumbelliferyl sulfate (hydropobic form) [Mus musculus]; 1.32 mM for p-Nitrophenyl sulfate [Homo sapiens]; 1.8 mM for p-Nitrophenyl sulfate [Rattus norvegicus]; 2.5 mM for methylumbelliferyl sulfate (hydrophilic form) [Mus musculus]
Localisation: membrane (integral membrane protein) [Mus musculus, Homo sapiens, Rattus norvegicus]; microsome [Chlamydomonas reinhardtii, Mus musculus, Homo sapiens, Rattus norvegicus, Bos taurus, Aspergillus nidulans, Pseudomonas aeruginosa]; mitochondrion [Mus musculus, Rattus norvegicus]; nucleus [Mus musculus, Rattus norvegicus]; soluble [Chlamydomonas reinhardtii, Aspergillus nidulans, Pseudomonas aeruginosa]
Source tissue: brain [Mus musculus, Homo sapiens, Rattus norvegicus, Bos taurus]; kidney [Mus musculus, Rattus norvegicus]; liver [Mus musculus, Homo sapiens, Rattus norvegicus, Bos taurus]; placenta [Homo sapiens]; skin (cultured fibroblasts) [Homo sapiens]; spleen [Mus musculus, Rattus norvegicus]
Post-translational modification: glycoprotein (high mannose-type) [Homo sapiens, Rattus norvegicus]; glycoprotein (contains sialic acid) [Homo sapiens]
Subunits: hexamer [Homo sapiens]; hexamer (6 * 74000, placenta, SDS-PAGE) [Rattus norvegicus]
Molecular weight: 22900-174000 Da (series of isoenzymes) [Rattus norvegicus]; 44000 Da [Aspergillus nidulans]; 60000 Da [Mus musculus, Pseudomonas aeruginosa]; 74000 Da (6 * 74000, placenta, SDS-PAGE) [Rattus norvegicus]; 103000-105000 Da (brain) [Homo sapiens]; 150000 Da [Chlamydomonas reinhardtii]; 280000 Da (gel filtration) [Rattus norvegicus]; 440000 Da (placenta) [Homo sapiens]
pH optimum: 6.5-8.7 [Aspergillus nidulans]; 6.8 [Homo sapiens]; 7.5-8 (placenta) [Homo sapiens]; 8 [Homo sapiens]; 8 (esterone 3-sulfate) [Rattus norvegicus]; 9 [Pseudomonas aeruginosa]; 9-9.8 [Chlamydomonas reinhardtii]
Thermal stability: 55 °C (t1/2: 11 min) [Mus musculus]
Application: medicine (also associated with multiple sulfatase deficiency) [Homo sapiens]; medicine (deficiency in X-linked placental insufficiency and X-linked ichthyosis) [Homo sapiens]
Names used: arylsulfatase activity, E.C. 3.1.6.1, and various steroid sulfatase activities, E.C. 3.1.6.1, are functions of the same protein [Chlamydomonas reinhardtii, Mus musculus, Homo sapiens, Rattus norvegicus, Aspergillus nidulans, Pseudomonas aeruginosa]

Thomas, S.B.; Rose, F.A. The intracellular distribution of arylsulphatase C and oestrogen sulphatase activities in rat kidney and spleen (1976), Biochem. J., 158, 631-633.
Organisms: Rattus norvegicus
Natural substrates and products: steroid sulfates + H2O -> steroid + sulfate (also acts on some related steryl sulfates, phenol sulfates, steroid arylsulfates and steroid alkyl sulfates catalyzed at the same site)
Substrates and products: p-acetylphenyl sulfate + H2O -> p-acetylphenol + sulfate; p-nitrophenyl-sulfate + H2O -> p-nitrophenol + sulfate (arylsulfatase activity, EC 3.1.6.1, and various steroid sulfatase activities (EC 3.1.6.1) are functions of the same protein)
Localisation: microsome
Source tissue: kidney; spleen
Names used: arylsulfatase activity, E.C. 3.1.6.1, and various steroid sulfatase activities, E.C. 3.1.6.1, are functions of the same protein

Nelson, K.; Keinanen, B.M.; Daniel, W.L. Murine arylsulfatase C: evidence for two isozymes (1983), Experientia, 39, 740-742.
Organisms: Mus musculus
Protein: hydrophobic form appears to be identical to steroid sulfatase, hydrophilic form: no steroid sulfatase activity
Natural substrates and products: steroid sulfates + H2O -> steroid + sulfate (also acts on some related steryl sulfates, phenol sulfates, steroid arylsulfates and steroid alkyl sulfates catalyzed at the same site)

Burns, G.R.J. Purification and partial characterization of arylsulphatase C from human placental microsomes (1983), Biochim. Biophys. Acta, 759, 199-204.
Organisms: Homo sapiens
Natural substrates and products: steroid sulfates + H2O -> steroid + sulfate (also acts on some related steryl sulfates, phenol sulfates, steroid arylsulfates and steroid alkyl sulfates catalyzed at the same site)
Substrates and products: 3beta-hydroxyandrost-5-en-17-one 3-sulfate + H2O -> 3beta-hydroxyandrost-5-en-17-one + sulfate; dehydroepiandrosterone 3-sulfate + H2O -> dehydroepiandrosterone + sulfate; p-nitrophenyl-sulfate + H2O -> p-nitrophenol + sulfate (arylsulfatase activity, EC 3.1.6.1, and various steroid sulfatase activities (EC 3.1.6.1) are functions of the same protein)
Localisation: microsome
Source tissue: placenta
Subunits: hexamer
Temperature optimum: 37 °C (assay at)
Names used: arylsulfatase activity, E.C. 3.1.6.1, and various steroid sulfatase activities, E.C. 3.1.6.1, are functions of the same protein

Noel, H.; Plante, L.; Bleau, G.; Chapdelaine, A.; Roberts, K.D. Human placental steroid sulfatase: purification and properties (1983), J. Steroid Biochem., 19, 1591-1598.
Organisms: Homo sapiens
Natural substrates and products: steroid sulfates + H2O -> steroid + sulfate (also acts on some related steryl sulfates, phenol sulfates, steroid arylsulfates and steroid alkyl sulfates catalyzed at the same site)
Substrates and products: cholesterol 3-sulfate + H2O -> cholesterol + sulfate; dehydroandrosterone 3-sulfate + H2O -> dehydroandrosterone + sulfate; p-nitrophenyl-sulfate + H2O -> p-nitrophenol + sulfate (arylsulfatase activity, EC 3.1.6.1, and various steroid sulfatase activities (EC 3.1.6.1) are functions of the same protein)
KM: 0.00526 mM for cholesterol 3-sulfate; 0.014 mM for dehydroandrosterone 3-sulfate; 1.32 mM for p-Nitrophenyl sulfate
Localisation: microsome
Source tissue: placenta
Molecular weight: 62000 Da (SDS-PAGE)
pH optimum: 5-5.5 (and pH 7.5, 2 optima, cholesterol 3-sulfate); 7.3-7.5 (and pH 5.0, 2 optima, cholesterol 3-sulfate)
Names used: arylsulfatase activity, E.C. 3.1.6.1, and various steroid sulfatase activities, E.C. 3.1.6.1, are functions of the same protein

Simard, J.P.S.; Ameen, M.; Chang, P.L. Biochemical characterization of arylsulfatase-C isozymes in human fibroblasts (1985), Biochem. Biophys. Res. Commun., 128, 1388-1394.
Organisms: Homo sapiens
Protein: fast form in patients with X-linked ichthyosis; 2 forms of arylsulfatase C: slow form, fast form, only slow form is associated with sterol sulfatase activity
Natural substrates and products: steroid sulfates + H2O -> steroid + sulfate (also acts on some related steryl sulfates, phenol sulfates, steroid arylsulfates and steroid alkyl sulfates catalyzed at the same site)
Substrates and products: 4-methylumbelliferyl sulfate + H2O -> 4-methylumbelliferone + sulfate; dehydroisoandrosterone 3-sulfate + H2O -> dehydroisoandrosterone + sulfate; estrone sulfate + H2O -> estrone + sulfate
KM: 0.005 mM for esterone 3-sulfate; 0.217 mM for 4-methylumbelliferylsulfate
Source tissue: skin (cultured fibroblasts)
pH optimum: 7.7 (fast form); 8 (slow form)
Thermal stability: 60 °C (10 min, 50% loss of activity)
Application: medicine

Conary, J.; Nauerth, A.; Burns, G.; Hasilik, A.; von Figura, K. Steroid sulfatase. Biosynthesis and processing in normal and mutant fibroblasts (1986), Eur. J. Biochem., 158, 71-76.
Organisms: Homo sapiens
Natural substrates and products: steroid sulfates + H2O -> steroid + sulfate (also acts on some related steryl sulfates, phenol sulfates, steroid arylsulfates and steroid alkyl sulfates catalyzed at the same site)
Source tissue: skin (cultured fibroblasts)
Post-translational modification: glycoprotein (enzyme synthesized as a membrane-bound polypeptide with asparagine linked oligosaccharide chains, processing of oligosaccharide chains within 2 days); glycoprotein (asparagine-linked oligosaccharide chains)
Molecular weight: 62000 Da
Application: medicine

Dibbelt, L.; Kuss, E. Human placental steryl-sulfatase. Enzyme purification, production of antisera, and immunoblotting reactions with normal and sulfatase-deficient placentas (1986), Biol. Chem. Hoppe-Seyler, 367, 1223-1229.
Organisms: Homo sapiens
Natural substrates and products: steroid sulfates + H2O -> steroid + sulfate (also acts on some related steryl sulfates, phenol sulfates, steroid arylsulfates and steroid alkyl sulfates catalyzed at the same site)
Substrates and products: dehydroisoandrosterone 3-sulfate + H2O -> dehydroisoandrosterone + sulfate; estrone sulfate + H2O -> estrone + sulfate
Localisation: microsome
Source tissue: placenta
Molecular weight: 64000 Da (placenta, reduced, SDS-PAGE); 270000 Da (placenta, nonreduced, gel filtration)
Temperature optimum: 37 °C (assay at)
Application: medicine (deficiency in X-linked placental insufficiency and X-linked ichthyosis)

Dibbelt, L.; Kuss, E. Human placental steroid-sulfatase. Kinetics of the in-vitro hydrolysis of dehydroepiandrosterone 3-sulfate and of 16 alpha-hydroxydehydroepiandrosterone 3-sulfate (1983), Hoppe-Seyler's Z. Physiol. Chem., 364, 187-191.
Organisms: Homo sapiens
Natural substrates and products: steroid sulfates + H2O -> steroid + sulfate (also acts on some related steryl sulfates, phenol sulfates, steroid arylsulfates and steroid alkyl sulfates catalyzed at the same site)
Substrates and products: 16alpha-hydroxydehydroepiandrosterone 3-sulfate + H2O -> 16alpha-hydroxydehydroepiandrosterone + sulfate; dehydroepiandrosterone 3-sulfate + H2O -> dehydroepiandrosterone + sulfate
Inhibitors (-): 16alpha-hydroxydehydroepiandrosterone (competitive to dihydroepiandrosterone); dehydroepiandrosterone (competitive to 16alpha-hydroxydehydroepiandrosterone)
KM: 0.003 mM for dehydroepiandrosterone 3-sulfate; 0.008 mM for dehydroepiandrosterone 3-sulfate; 0.02 mM for 16alpha-hydroxydehydroepiandrosterone 3-sulfate
Source tissue: placenta

Vaccaro, A.M.; Salvioli, R.; Muscillo, M.; Renola, L. Purification and properties of arylsulfatase C from human placenta (1987), Enzyme, 37, 115-126.
Organisms: Homo sapiens
Natural substrates and products: steroid sulfates + H2O -> steroid + sulfate (also acts on some related steryl sulfates, phenol sulfates, steroid arylsulfates and steroid alkyl sulfates catalyzed at the same site)
Substrates and products: dehydroepiandrosterone 3-sulfate + H2O -> dehydroepiandrosterone + sulfate; estrone sulfate + H2O -> estrone + sulfate; p-nitrophenyl-sulfate + H2O -> p-nitrophenol + sulfate (arylsulfatase activity, EC 3.1.6.1, and various steroid sulfatase activities (EC 3.1.6.1) are functions of the same protein)
Inhibitors (-): dehydroepiandrosterone; Estrone 3-sulfate (competitive inhibitor)
KM: 0.05 mM for dehydroepiandrosterone 3-sulfate; 0.1 mM for methylumbelliferyl sulfate (esterone 3-sulfate); 1 mM for p-nitrophenylsulfate
Source tissue: placenta
Subunits: monomer (1 * 78000, solubilized in Triton X-100); trimer (alpha, 3 * 78000, SDS-PAGE,solubilized in Triton X-100)
Molecular weight: 78000 Da (1 * 78000, solubilized in Triton X-100); 78000 Da (alpha, 3 * 78000, SDS-PAGE,solubilized in Triton X-100); 238000 Da (gel filtration)
pH optimum: 6.8 (4-methylumbelliferyl sulfate); 7.3 (p-nitrophenyl sulfate); 8 (dehydroepiandrosterone 3-sulfate)
Thermal stability: 37 °C (5 h, 20% loss of activity); 50 °C (3 h, 50% loss of activity)
Names used: arylsulfatase activity, E.C. 3.1.6.1, and various steroid sulfatase activities, E.C. 3.1.6.1, are functions of the same protein

Yen, P.H.; Allen, E.; Marsh, B.; Mohandas, T.; Wang, N.; Taggart, R.T.; Shapiro, L.J. Cloning and expression of steroid sulfatase cDNA and the frequent occurrence of deletions in STS deficiency: implications for X-Y interchange (1987), Cell, 49, 443-454.
Organisms: Homo sapiens
Natural substrates and products: steroid sulfates + H2O -> steroid + sulfate (also acts on some related steryl sulfates, phenol sulfates, steroid arylsulfates and steroid alkyl sulfates catalyzed at the same site)
Localisation: microsome
Post-translational modification: glycoprotein (3 sites for possible glycosylation)
Molecular weight: 54000 Da (amino acid analysis)
Cloning: expression in mouse A9 cells
Application: medicine (deficiency in X-linked placental insufficiency and X-linked ichthyosis)

Bonifas, J.M.; Morley, B.J.; Oakey, R.E.; Kan, Y.W.Epstein E.H. Cloning of a cDNA for steroid sulfatase: frequent occurrence of gene deletions in patients with recessive X chromosome-linked ichthyosis (1987), Proc. Natl. Acad. Sci. USA, 84, 9248-9251.
Organisms: Homo sapiens
Natural substrates and products: steroid sulfates + H2O -> steroid + sulfate (also acts on some related steryl sulfates, phenol sulfates, steroid arylsulfates and steroid alkyl sulfates catalyzed at the same site)
Application: medicine (deficiency in X-linked placental insufficiency and X-linked ichthyosis)

Moriyasu, M.; Ito, A.; Omura, T. Purification and properties of arylsulfatase C from rat liver microsomes (1982), J. Biochem., 92, 1189-1195.
Organisms: Rattus norvegicus
Natural substrates and products: steroid sulfates + H2O -> steroid + sulfate (also acts on some related steryl sulfates, phenol sulfates, steroid arylsulfates and steroid alkyl sulfates catalyzed at the same site)
Localisation: microsome
Source tissue: liver
Post-translational modification: glycoprotein (rich in mannose and N-acetylglucosamine); glycoprotein (high mannose-type)
Subunits: tetramer (4 * 72000, SDS-PAGE)
Molecular weight: 72000 Da (4 * 72000, SDS-PAGE); 280000 Da (gel filtration)
pH optimum: 8 (esterone 3-sulfate)
pH range: 6-9 (pH 6.0: about 20% of activity maximum, pH 9.0: about 60% of activity maximum)
Storage: -20oC, pH 8, 0.3% Triton X-100, several months, no loss of activity

Roy, A.B. The steroid sulphatase of Patella vulgata (1954), Biochim. Biophys. Acta, 15, 300-301.
Organisms: Patella vulgata
Protein: mollusc
Natural substrates and products: steroid sulfates + H2O -> steroid + sulfate (also acts on some related steryl sulfates, phenol sulfates, steroid arylsulfates and steroid alkyl sulfates catalyzed at the same site)
Substrates and products: dehydroepiandrosterone 3-sulfate + H2O -> dehydroepiandrosterone + sulfate; epiandrosterone 3-sulfate + H2O -> epiandrosterone + sulfate; not: dichlorophenoxyethyl sulfate; not: androsterone 3-sulfate; higher activity for 16-unsubstituted than for 16alpha-hydroxylated substrates
Inhibitors (-): Cl- (slight); F-; glucose (slight); H2PO4-; H3BO3; SO42-
Source tissue: visceral hump
pH optimum: 4.5 (flat optimum)
Purification: partial

Van Eldere, J.R.; De Pauw, G.; Eyssen, H.J. Steroid sulfatase activity in a Peptococcus niger strain from the human intestinal microflora (1987), Appl. Environ. Microbiol., 53, 1655-1660.
Organisms: Peptococcus niger
Natural substrates and products: steroid sulfates + H2O -> steroid + sulfate (also acts on some related steryl sulfates, phenol sulfates, steroid arylsulfates and steroid alkyl sulfates catalyzed at the same site)
Substrates and products: arylsulfates + H2O -> ? + sulfate (e.g. 3alpha sulfates of: 5alpha-androstane-17-one, 5beta-androstane-17-one, 3beta sulfates of: 5alpha-androstane-17-one, DELTA5-androstene 17-one, 5alpha-pregnane-20-one, DELTA5-pregnene-20-one); beta-estradiol-3-sulfate + H2O -> estradiol + sulfate; estrone sulfate + H2O -> estrone + sulfate; not: 17-sulfate ester of beta-estradiol or delta4-androstene-3-one-17alpha-ol; p-nitrocatechol sulfate + H2O -> nitrocatechol + sulfate; p-nitrophenyl-sulfate + H2O -> p-nitrophenol + sulfate (arylsulfatase activity, EC 3.1.6.1, and various steroid sulfatase activities (EC 3.1.6.1) are functions of the same protein); phenolphthalein disulfate + H2O -> phenolphthalein monosulfate + sulfate
Names used: arylsulfatase activity, E.C. 3.1.6.1, and various steroid sulfatase activities, E.C. 3.1.6.1, are functions of the same protein

Dibbelt, L.; Kuss, E. Human placental steroid-sulfatase solubilized with a cholic-acid derivative: molecular mass, kinetic properties and susceptibility to glycosidases [retracted by Dibbelt L, Kuss E. In: Biol Chem Hoppe Seyler 1991 Mar;372(3):186] (1984), Hoppe-Seyler's Z. Physiol. Chem., 365, 1145-1153.
Organisms: Homo sapiens
Natural substrates and products: steroid sulfates + H2O -> steroid + sulfate (also acts on some related steryl sulfates, phenol sulfates, steroid arylsulfates and steroid alkyl sulfates catalyzed at the same site)
Substrates and products: 16alpha-hydroxydehydroepiandrosterone 3-sulfate + H2O -> 16alpha-hydroxydehydroepiandrosterone + sulfate; dehydroepiandrosterone 3-sulfate + H2O -> dehydroepiandrosterone + sulfate; estrone sulfate + H2O -> estrone + sulfate
Localisation: microsome
Source tissue: placenta
Post-translational modification: glycoprotein (rich in mannose and N-acetylglucosamine)
Molecular weight: 270000 Da (gel filtration); 390000 Da (placenta, gel filtration)

Tseng, L.; Mazella, J.; Lee, L.Y.; Stone, M.L. Estrogen sulfatase and estrogen sulfotransferase in human primary mammary carcinoma (1983), J. Steroid Biochem., 19, 1413-1417.
Organisms: Homo sapiens
Natural substrates and products: steroid sulfates + H2O -> steroid + sulfate (also acts on some related steryl sulfates, phenol sulfates, steroid arylsulfates and steroid alkyl sulfates catalyzed at the same site)
Specific activity: 0.000015 µmol/min/mg (in primary mammary carcinoma)
Source tissue: breast adenocarcinoma cell; MCF-7 cell
Molecular weight: 270000 Da (gel filtration)
Application: medicine (higher activity in primary mammary carcinoma)

Iwamori, M.; Moser, H.W.; Kishimoto, Y. Solubilization and partial purification of steroid sulfatase from rat liver: characterization of estrone sulfatase (1976), Arch. Biochem. Biophys., 174, 199-208.
Organisms: Rattus norvegicus
Natural substrates and products: steroid sulfates + H2O -> steroid + sulfate (also acts on some related steryl sulfates, phenol sulfates, steroid arylsulfates and steroid alkyl sulfates catalyzed at the same site)
Substrates and products: cholesterol 3-sulfate + H2O -> cholesterol + sulfate; dehydroandrosterone 3-sulfate + H2O -> dehydroandrosterone + sulfate; dehydroepiandrosterone 3-sulfate + H2O -> dehydroepiandrosterone + sulfate; estrone sulfate + H2O -> estrone + sulfate; p-nitrophenyl-sulfate + H2O -> p-nitrophenol + sulfate (arylsulfatase activity, EC 3.1.6.1, and various steroid sulfatase activities (EC 3.1.6.1) are functions of the same protein); pregnenolone 3-sulfate + H2O -> pregnenolone + sulfate; testosterone 3-sulfate + H2O -> testosterone + sulfate
Inhibitors (-): (NH4)2SO4 (slight); AgNO3 (slight); CaCl2 (slight); EDTA (10% inhibition at 1 mM); KBr (slight); KCl (slight); KCN (slight); LiCl (slight); Metabisulfite; MgCl2 (slight); Na-metaborate; Na-tetraborate; Na2SO3 (slight); Na2SO4 (slight); NaCl (slight); NaF (slight); NaHSO3 (slight); SDS; sodium arsenite (slight); sodium deoxycholate; sodium taurocholate; Steroids (overview, e.g. estrone, estradiol, C21 steroids, C19 steroids); Sulfate esters (overview, e.g. p-nitrophenyl sulfate)
Localisation: microsome (membrane-bound)
Source tissue: liver
Molecular weight: 130000 Da (gel filtration); 130000 Da (estrone sulfatase is identical to arylsulfatase C but not to sulfatases which hydrolyse dehydroepiabdrosterone, testosterone, pregnenolone, and cholesterol)
pH optimum: 6.6 (dehydroepiandrosterone 3-sulfate); 8 (esterone 3-sulfate)
pH range: 5-8.5 (pH 5: about 25% of activity maximum, pH 8.5: about 15% of activity maximum, dehydroepiandrosterone 3-sulfate)
Thermal stability: 70 °C (10 min, 50% loss of activity)
Stability: lyophilization, deactivation
Storage: 4oC, pH 7.4, imidazol buffer, several months, small loss of activity
Purification: partial
Names used: arylsulfatase activity, E.C. 3.1.6.1, and various steroid sulfatase activities, E.C. 3.1.6.1, are functions of the same protein

Payne, A.H. Gonadal steroid sulfates and sulfatase. V. Human testicular steroid sulfatase: partial characterization and possible regulation by free steroids (1972), Biochim. Biophys. Acta, 258, 473-483.
Organisms: Homo sapiens
Natural substrates and products: steroid sulfates + H2O -> steroid + sulfate (also acts on some related steryl sulfates, phenol sulfates, steroid arylsulfates and steroid alkyl sulfates catalyzed at the same site)
Substrates and products: androstenediol 3-sulfate + H2O -> androstenediol + sulfate; androstenediol-3-sulfate + H2O -> androstenediol + sulfate; dehydroepiandrosterone 3-sulfate + H2O -> dehydroepiandrosterone + sulfate; pregnenolone sulfate + H2O -> pregnenolone + sulfate
Inhibitors (-): 5-pregnen-3beta,21-diol (most potent inhibitor of C21 steroids); 5-pregnen-3beta,21-diol-20-one (most potent inhibitor of C21 steroids); 5alpha-androstane-3alpha-17beta-diol (most potent inhibitor of C19 steroids); Steroids (overview, e.g. estrone, estradiol, C21 steroids, C19 steroids)
KM: 0.00073 mM for pregnenolone 3-sulfate; 0.00313 mM for androstenediol 3-sulfate; 0.00385 mM for dehydroepiandrosterone 3-sulfate
Localisation: microsome
Source tissue: liver; placenta; testis
pH optimum: 7-7.2

Shankaran, R.; Ameen, M.; Daniel, W.L.; Davidson, R.G.; Chang, P.L. Characterization of arylsulfatase C isozymes from human liver and placenta (1991), Biochim. Biophys. Acta, 1078, 251-257.
Organisms: Homo sapiens
Natural substrates and products: steroid sulfates + H2O -> steroid + sulfate (also acts on some related steryl sulfates, phenol sulfates, steroid arylsulfates and steroid alkyl sulfates catalyzed at the same site)
Substrates and products: 4-methylumbelliferyl sulfate + H2O -> 4-methylumbelliferone + sulfate (both s-form and f-form); cholesterol 3-sulfate + H2O -> cholesterol + sulfate (only s-form); dehydroepiandrosterone 3-sulfate + H2O -> dehydroepiandrosterone + sulfate (only s-form); estrone sulfate + H2O -> estrone + sulfate (only s-form)
KM: 0.27 mM for methylumbelliferyl sulfate (s-form); 0.58 mM for methylumbelliferyl sulfate (f-form)
Source tissue: liver; placenta
Molecular weight: 183000 Da (placenta, s-form, gel filtration, two isoforms s- and f-form); 200000 Da (liver, f-form, gel filtration, two isoforms s- and f-form)
pH optimum: 5-5.5; 6.9 (f-form); 7.3-7.5
Thermal stability: 50 °C (f-form: 50% loss of activity); 57 °C (s-form: 50% loss of activity)

Suzuki, T.; Hirato, K.; Yanaihara, T.; Kadofuku, T.; Sato, T.; Hoshino, M.; Yanaihara, N. Purification and properties of steroid sulfatase from human placenta (1992), Endocrinol. Jpn., 39, 93-101.
Organisms: Homo sapiens
Natural substrates and products: steroid sulfates + H2O -> steroid + sulfate (also acts on some related steryl sulfates, phenol sulfates, steroid arylsulfates and steroid alkyl sulfates catalyzed at the same site)
Substrates and products: dehydroepiandrosterone 3-sulfate + H2O -> dehydroepiandrosterone + sulfate
KM: 0.0078 mM for dehydroepiandrosterone 3-sulfate; 0.0506 mM for esterone 3-sulfate
Localisation: microsome
Source tissue: placenta
Molecular weight: 73000 Da (placenta, SDS-PAGE); 500000-600000 Da (placenta, gel filtration)

Haning, R.V., Jr.; Hackett, R.J.; Canick, J.A. Steroid sulfatase in the human ovary and placenta: enzyme kinetics and phosphate inhibition (1992), J. Steroid Biochem. Mol. Biol., 41, 161-165.
Organisms: Homo sapiens
Natural substrates and products: steroid sulfates + H2O -> steroid + sulfate (also acts on some related steryl sulfates, phenol sulfates, steroid arylsulfates and steroid alkyl sulfates catalyzed at the same site)
Substrates and products: dehydroepiandrosterone 3-sulfate + H2O -> dehydroepiandrosterone + sulfate
Inhibitors (-): phosphate
KM: 0.0154-0.0268 mM for dehydroepiandrosterone 3-sulfate (in presence or absence of phosphate)
Localisation: microsome
Source tissue: ovary; placenta

Mortaud, S.; Donsez-Darcel, E.; Roubertoux, P.L.; Degrelle, H. Murine steroid sulfatase (mSTS): purification, characterization and measurement by ELISA (1995), J. Steroid Biochem. Mol. Biol., 52, 91-96.
Organisms: Mus musculus
Natural substrates and products: steroid sulfates + H2O -> steroid + sulfate (also acts on some related steryl sulfates, phenol sulfates, steroid arylsulfates and steroid alkyl sulfates catalyzed at the same site)
Substrates and products: estrone sulfate + H2O -> estrone + sulfate
Source tissue: liver
Molecular weight: 60000 Da (SDS-PAGE); 62000 Da (SDS-PAGE); 128000 Da (gel filtration)
Purification: to homogeneity

Purohit, A.; Reed, M.J.; Morris, N.C.; Williams, G.J.; Potter, B.V. Regulation and inhibition of steroid sulfatase activity in breast cancer (1996), Ann. N. Y. Acad. Sci., 784, 40-49.
Organisms: Homo sapiens
Natural substrates and products: steroid sulfates + H2O -> steroid + sulfate (also acts on some related steryl sulfates, phenol sulfates, steroid arylsulfates and steroid alkyl sulfates catalyzed at the same site)
Substrates and products: estrone sulfate + H2O -> estrone + sulfate
Activators (+): interleukin-1 (in cultured MCF-7 cells); interleukin-1 (inhibition of cell growth); Tumor necrosis factor alpha (in cultured MCF-7 cells); Tumor necrosis factor alpha (inhibition of cell growth)
Inhibitors (-): breast cyst fluid; estrone; Estrone 3-sulfate; estrone-3-O-(N,N-dimethyl)sulfamate; estrone-3-O-(N-methyl)sulfamate; estrone-3-O-methylthiophosphonate; estrone-3-O-sulfamate (EMATE, most potent, irreversible)
Source tissue: MCF-7 cell (MCF-7 cells)
Application: medicine (increased activity in endocrine-dependent tumors); medicine (higher activity in primary mammary carcinoma)

Wong, C.K.; Keung, W.M. Daidzein sulfoconjugates are potent inhibitors of sterol sulfatase (EC 3.1.6.2) (1997), Biochem. Biophys. Res. Commun., 233, 579-583.
Organisms: Mesocricetus auratus
Natural substrates and products: steroid sulfates + H2O -> steroid + sulfate (also acts on some related steryl sulfates, phenol sulfates, steroid arylsulfates and steroid alkyl sulfates catalyzed at the same site)
Substrates and products: dehydroepiandrosterone 3-sulfate + H2O -> dehydroepiandrosterone + sulfate
Inhibitors (-): daidzein-4'-O-sulfate (at 0.005 mM); daidzein-7,4'-di-O-sulfate (at 0.001 mM)
Localisation: microsome
Source tissue: liver
Purification: partial

Park, I.H.; Han, B.K.; Jo, D.H. Distribution and characterization of neurosteroid sulfatase from the bovine brain (1997), J. Steroid Biochem. Mol. Biol., 62, 315-320.
Organisms: Bos taurus
Natural substrates and products: steroid sulfates + H2O -> steroid + sulfate (also acts on some related steryl sulfates, phenol sulfates, steroid arylsulfates and steroid alkyl sulfates catalyzed at the same site)
Substrates and products: dehydroepiandrosterone 3-sulfate + H2O -> dehydroepiandrosterone + sulfate; p-nitrophenyl-sulfate + H2O -> p-nitrophenol + sulfate
Inhibitors (-): p-Nitrophenyl sulfate (noncompetitive inhibitor, dehydroepiandrosterone 3-sulfate as substrate); pregnenolone 3-sulfate (competitive inhibitor, dehydroepiandrosterone 3-sulfate as substrate)
KM: 0.113 mM for dehydroepiandrosterone 3-sulfate; 1600 mM for p-Nitrophenyl sulfate
Localisation: microsome
Source tissue: brain (midbrain, hypothalamus)
pH optimum: 4 (and pH 7.4, 2 optima); 7.4 (and pH 4.0, 2 optima)
pH range: 4-8
Temperature optimum: 50 °C
Temperature range: 30-60 °C
Thermal stability: 60 °C (30% loss of activity); 70 °C (complete loss of activity)
Purification: partial

Alperin, E.S.; Shapiro, L.J. Characterization of point mutations in patients with X-linked ichthyosis. Effects on the structure and function of the steroid sulfatase protein (1997), J. Biol. Chem., 272, 20756-20763.
Organisms: Homo sapiens
Natural substrates and products: steroid sulfates + H2O -> steroid + sulfate (also acts on some related steryl sulfates, phenol sulfates, steroid arylsulfates and steroid alkyl sulfates catalyzed at the same site)
Substrates and products: estrone sulfate + H2O -> estrone + sulfate
Post-translational modification: glycoprotein (4 sites for possible glycosylation, only 2 sites used)
Variants: C446Y (patient with X-linked ichthyosis); H444R (patient with X-linked ichthyosis); R419S (patient with X-linked ichthyosis); S341L (patient with X-linked ichthyosis); W372P (patient with X-linked ichthyosis); W372R (patient with X-linked ichthyosis)
Molecular weight: 62000 Da (amino acid analysis)
Cloning: expression in mouse A9 cells
Application: medicine (point mutations in 3 patients); medicine (deficiency in X-linked placental insufficiency and X-linked ichthyosis)